Lipopolysaccharide biosynthesis in Neisseria gonorrhoeae (strain ATCC 700825 / FA 1090)

Class: Bacterial outer membrane biogenesis

Member: 2-dehydro-3-deoxyphosphooctonate aldolase, gene kdsA (NGO_0619), UniProt Q5F8Z0, EC 2.5.1.55
  D-arabinose 5-phosphate + phosphoenolpyruvate + H2O = 3-deoxy-alpha-D-manno-2-octulosonate-8-phosphate + phosphate [RHEA:14053]
  Location: Cytoplasm
  Evidence for the pathway: by sequence model
Member: 3-deoxy-manno-octulosonate cytidylyltransferase, gene kdsB (NGO_0245), UniProt Q5F9Y9, EC 2.7.7.38
  3-deoxy-alpha-D-manno-oct-2-ulosonate + CTP = CMP-3-deoxy-beta-D-manno-octulosonate + diphosphate [RHEA:23448]
  Location: Cytoplasm
  Evidence for the pathway: by sequence model
